Reaction: 4-hydroxytolbutamide + NADP(+) + H2O = H(+) + tolbutamide + O2 + NADPH
Mass and charge balanced.
Compounds:
- 4-hydroxytolbutamide (MNXM10136; chebi:63799), C12H18N2O4S, charge 0, SMILES CCCCNC(=O)NS(=O)(=O)C1=CC=C(CO)C=C1
- NADP(+) (MNXM5; chebi:58349), C21H25N7O17P3, charge -3, SMILES NC(=O)C1=CC=C[N+]([C@@H]2O[C@H](COP(=O)([O-])OP(=O)([O-])OC[C@H]3O[C@@H](N4C=NC5=C4N=CN=C5N)[C@H](OP(=O)([O-])[O-])[C@@H]3O)[C@@H](O)[C@H]2O)=C1
- H2O (WATER; mnx:WATER), H2O, charge 0, SMILES [H]O[H]
- H(+) (MNXM1; mnx:PROTON), H, charge 1, SMILES [H+]
- tolbutamide (MNXM5310; chebi:27999), C12H18N2O3S, charge 0, SMILES CCCCNC(=O)NS(=O)(=O)C1=CC=C(C)C=C1
- O2 (MNXM735438; chebi:15379), O2, charge 0, SMILES O=O
- NADPH (MNXM738702; chebi:57783), C21H26N7O17P3, charge -4, SMILES NC(=O)C1=CN([C@@H]2O[C@H](COP(=O)([O-])OP(=O)([O-])OC[C@H]3O[C@@H](N4C=NC5=C4N=CN=C5N)[C@H](OP(=O)([O-])[O-])[C@@H]3O)[C@@H](O)[C@H]2O)C=CC1

The same reaction in each source database:
- BiGG: H2O H2O + Nicotinamide adenine dinucleotide phosphate + 4mtolbutamide c = H+ + Nicotinamide adenine dinucleotide phosphate - reduced + O2 O2 + Tolbutamide c
- SABIO-RK: H+ + NADPH + O2 + Tolbutamide = H2O + NADP+ + Hydroxytolbutamide
- VMH: O2 + h + Nicotinamide adenine dinucleotide phosphate - reduced + tolbutamide => Water + Nicotinamide adenine dinucleotide phosphate + 4 hydroxy tolbutamide

Names: Cytochrome P450 2C9; unspecific monooxygenase
EC numbers: 1.14.14.1 (unspecific monooxygenase)
Source identifiers: BiGG P4502C9, SABIO-RK 13996, VMH P4502C9
MetaNetX MNXR102276
